A KEGG ortholog group

Functional classification:
KEGG Orthology (KO) > Brite Hierarchies > Viral protein families > Viral proteins
Viral proteins > dsDNA viruses (phages) > Other phage

The ortholog described above: Vibrio phage dATP triphosphohydrolase
KEGG ortholog K25501
Symbol: datZ
EC: 3.1.5.-

References:
Czernecki D et al. Characterization of a triad of genes in cyanophage S-2L sufficient to replace adenine by 2-aminoadenine in bacterial DNA. Nat Commun 12:4710 (2021) doi:10.1038/s41467-021-25064-x
